Regulon: QorR regulon
Species: Klebsiella pneumoniae subsp. pneumoniae MGH 78578
Database: RegPrecise 3
Biological process: Energy metabolism
Regulator family: HxlR
Regulator locus tag: KPN_04606
Regulog: QorR - Enterobacteriales
Regulator type: Transcription factor
Regulation mode: repressor
Size: 2 genes in 2 operons
Method: comparative genomics reconstruction; positions are relative to the first gene's start codon

Regulated operons:
Operon qorB
  Site: GTACTTACTAAAAGTTAGTTA at -68 (score 6.3)
  qorB (KPN_04605): Quinone oxidoreductase 2, NAD(P)H dependent (EC 1.6.5.2)
Operon qorR
  Site: TAACTAACTTTTAGTAAGTAC at -42 (score 6.3)
  qorR (KPN_04606): Redox-sensing transcriptional regulator QorR, HxlR family
